Regulon: moxR3 regulon
Species: Mycobacterium tuberculosis H37Rv
Database: CoryneRegNet 7
Regulator gene: Rv3164c, methanol dehydrogenase transcriptional regulator MoxR

Activated targets (1):
Operon starting at Rv3162c
  - moxR3 (Rv3164c), methanol dehydrogenase transcriptional regulator MoxR: experimental (Minch et al. 2015), PMID 25581030
